Pathway figure: NRF2 downregulates basal Hh pathway activity in NSCLC cells
Paper: NRF2 and Primary Cilia: An Emerging Partnership. Ana Martin-Hurtado, et al. Antioxidants (Basel). 2020 Jun;9(6):475. PMC7346227, F6

Caption: NRF2 downregulates basal Hh pathway activity in NSCLC cells. (a) In NRF2 WT NSCLC cell lines like H1299, SMO localizes constitutively at cilia, indicative of active Hh signaling. In these cells, NRF2 levels are low, as are its effects on both PTCH1 gene expression (which it activates via an ARE in its promoter) and GLI factors (whose full length-to-repressor ratios (FL/R) and transcriptional activity it downregulates via p62/SQSTM1). (b) In NRF2-null (KO) H1299 cells, lack of NRF2 leads to increased ciliogenic gene expression and increased ciliogenesis, lower PTCH1 levels, higher GLI FL/R ratios and higher GLI-luciferase reporter (Gli-Luc) activity. (c) In H1299 cells overexpressing (O/E) NRF2 (or where NRF2 is stabilized by pharmacological or genetic KEAP1 inactivation), ciliogenesis is reduced and PTCH1 is increased, leading to reduced ciliary SMO. Under these conditions, GLI ratios and activity are lower, due to the combined effects of NRF2 on both PTCH1 and p62. Given that PTCH1 is a transcriptional target of both GLI and NRF2, higher PTCH1 levels in these cells suggest that NRF2 activation has a stronger effect on PTCH1 than GLI activity reduction. Similarly, in NRF2 KO H1299 cells (b), NRF2 loss predominates over increased GLI activity [].
